Pathway: glycolysis
Organism: Klebsiella pneumoniae subsp. pneumoniae (strain ATCC 700721 / MGH 78578)

Class: Carbohydrate degradation

Sub-pathway: D-glyceraldehyde 3-phosphate and glycerone phosphate from D-glucose
Step 2 of 4: Glucose-6-phosphate isomerase, gene pgi (KPN78578_43440), UniProt A6TGT4, EC 5.3.1.9
  alpha-D-glucose 6-phosphate = beta-D-fructose 6-phosphate [RHEA:11816]
  Location: Cytoplasm
  Function: Catalyzes the reversible isomerization of glucose-6-phosphate to fructose-6-phosphate.
  Evidence for the pathway: by sequence model
Step 3 of 4: ATP-dependent 6-phosphofructokinase, gene pfkA (KPN78578_41780), UniProt A6TGB8, EC 2.7.1.11
  beta-D-fructose 6-phosphate + ATP = beta-D-fructose 1,6-bisphosphate + ADP + H(+) [RHEA:16109]
  Cofactors: Mg(2+)
  Regulation: Allosterically activated by ADP and other diphosphonucleosides, and allosterically inhibited by phosphoenolpyruvate.
  Location: Cytoplasm
  Evidence for the pathway: by sequence model

Sub-pathway: pyruvate from D-glyceraldehyde 3-phosphate
Step 3 of 5: 2,3-bisphosphoglycerate-dependent phosphoglycerate mutase, gene gpmA (KPN78578_07430), UniProt A6T6I3, EC 5.4.2.11
  (2R)-2-phosphoglycerate = (2R)-3-phosphoglycerate [RHEA:15901]
  Function: Catalyzes the interconversion of 2-phosphoglycerate and 3-phosphoglycerate.
  Evidence for the pathway: by sequence model
Step 3 of 5: Probable phosphoglycerate mutase GpmB, gene gpmB (KPN78578_47690), UniProt A6TI09, EC 5.4.2.-
  (2R)-2-phosphoglycerate = (2R)-3-phosphoglycerate [RHEA:15901]
  Evidence for the pathway: by sequence model
Step 4 of 5: Enolase, gene eno (KPN78578_30630), UniProt A6TD53, EC 4.2.1.11
  (2R)-2-phosphoglycerate = phosphoenolpyruvate + H2O [RHEA:10164]
  Cofactors: Mg(2+)
  Location: Cytoplasm. Secreted. Cell surface
  Evidence for the pathway: by sequence model
